# CASP2
Organism: Homo sapiens
Identifier: P42575
Protein name: Caspase-2

Regulation collected from pathway and interaction resources:
- CRADD (Death domain-containing protein CRADD) activates CASP2 [ACSN, CancerCellMap, Cui2007, HINT, HPRD, HuRI, IntAct, Lit-BM-17, NetPath, SPIKE, Wang; PMID 11399776, 15073321, 8985253, 11156409, 16652156, 31467278, 37398436, 11832478, 25416956, 27107012, 31515488, 32296183, 23049853, 9695946, 16189514]
- CASP2 (Caspase-2) acts on CASP2 [HINT, HPRD, HPRD-phos, HuRI, InnateDB, IntAct, Lit-BM-17; PMID 11156409, 11832478, 12920126, 17502107, 19337385, 21828056, 21903398, 22531785, 26871637, 29875129, 9261102, 25416956, 31515488, 32296183]
- CASP3 (Caspase-3) activates CASP2 [HINT, SPIKE; PMID 11399776, 18723680, 9261102, 9922454]
- PIDD1 (PIDD1 alternative open reading frame protein) activates CASP2 [ACSN, HINT, HPRD, IntAct, SPIKE, Wang; PMID 19203584, 15073321, 16652156, 16189514]
- PIDD1 (p53-induced death domain-containing protein 1) activates CASP2 [ACSN, HINT, HPRD, IntAct, SPIKE, Wang; PMID 19203584, 15073321, 16652156, 16189514]
- CCND3 (G1/S-specific cyclin-D3) activates CASP2 [HPRD, SPIKE, Wang; PMID 12011445, 16189514]
- PRKDC (DNA-dependent protein kinase catalytic subunit) activates CASP2 [ACSN, PhosphoSite, SIGNOR, SPIKE, iPTMnet; PMID 19203584, 28943433]
- AR (Androgen receptor) inhibits CASP2 [SPIKE; PMID 16007156]
- AURKB (Aurora kinase B) activates CASP2 [REACH, SIGNOR, Sparser; PMID 32811973]
- BIRC2 (Baculoviral IAP repeat-containing protein 2) inhibits CASP2 [SIGNOR; PMID 16701639]
- CSNK2A1 (Casein kinase II subunit alpha) inhibits CASP2 [HPRD, PhosphoPoint, PhosphoSite, SIGNOR, iPTMnet; PMID 16193064]
- CSNK2A1+CSNK2B complex inhibits CASP2 [SPIKE; PMID 16193064]
- PPP1CA (Serine/threonine-protein phosphatase PP1-alpha catalytic subunit) activates CASP2 [DEPOD, SIGNOR; PMID 19531356]
- PPP1CB (Serine/threonine-protein phosphatase PP1-beta catalytic subunit) activates CASP2 [DEPOD, SIGNOR; PMID 19531356]
- PPP1CC (Serine/threonine-protein phosphatase PP1-gamma catalytic subunit) activates CASP2 [DEPOD, SIGNOR; PMID 19531356]
- Signalling regulators without a cited paper, each activates CASP2: MADD, RIPK1, TP73, TRADD [Wang]
- Signalling regulators without a cited paper, each inhibits CASP2: S100B [Wang]
- AR (Androgen receptor) induces transcription of CASP2 [ExTRI, HTRI, HTRIdb, DoRothEA confidence D; PMID 16007156]
- FOXO1 (Forkhead box protein O1) induces transcription of CASP2 [TFactS; PMID 15632117]
- FOXP3 (Forkhead box protein P3) regulates transcription of CASP2 [HTRIdb; PMID 20554955]
- RUNX3 (Runt-related transcription factor 3) induces transcription of CASP2 [SIGNOR, TRRUST, DoRothEA confidence D; PMID 17956589]
- SREBF2 (Sterol regulatory element-binding protein 2) induces transcription of CASP2 [ExTRI, NTNU.Curated; PMID 16387548]
- XPC (DNA repair protein complementing XP-C cells) represses transcription of CASP2 [TRRUST; PMID 22174370]
- hsa-miR-1228-3p targets the mRNA of CASP2 [miRTarBase; PMID 33999360]
- hsa-miR-125a targets the mRNA of CASP2 [miRTarBase; PMID 26962687]
- hsa-miR-182-5p targets the mRNA of CASP2 [miRTarBase; PMID 31897103]
- hsa-miR-3156-5p targets the mRNA of CASP2 [miRTarBase; PMID 33999360]
- hsa-miR-34a targets the mRNA of CASP2 [ncRDeathDB; PMID 22841474]
- hsa-miR-34a* targets the mRNA of CASP2 [ncRDeathDB; PMID 22841474]
- hsa-miR-708 targets the mRNA of CASP2 [miRTarBase; PMID 23568547]
- hsa-miR-885-3p targets the mRNA of CASP2 [ncRDeathDB; PMID 22071691]
- hsa-miR-96 targets the mRNA of CASP2 [ncRDeathDB; PMID 25419419]
- hsa-miR-96-3p targets the mRNA of CASP2 [ncRDeathDB; PMID 25419419]
- Phosphorylation at Ser139 by PRKDC [PhosphoSite, SIGNOR; PMID 19203584]
- Phosphorylation at Ser157 by CSNK2A1 [HPRD, PhosphoSite, SIGNOR; PMID 16193064]
- Dephosphorylation at Ser164 by PPP1CA [SIGNOR; PMID 19531356]; PPP1CB [SIGNOR; PMID 19531356]; PPP1CC [SIGNOR; PMID 19531356]
- Phosphorylation at Ser164 by PPP1CA [SIGNOR; PMID 19531356]; PPP1CB [SIGNOR; PMID 19531356]; PPP1CC [SIGNOR; PMID 19531356]
- Cleavage at Asp169 by CASP2 [HPRD; PMID 9261102]
- Phosphorylation at Ser384 by AURKB [REACH, SIGNOR, Sparser; PMID 32811973]
- Binding partners, no direction known: DCTN1 [HPRD, SPIKE; PMID 11425872, 16189514]; NOD1 [HPRD, SPIKE; PMID 10329646, 16189514]; NOL3 [HPRD, SPIKE; PMID 9560245, 16189514]

Intercellular roles and location: intracellular, receptor
NetPath pathways: Tumor necrosis factor (TNF) alpha